MNXR165176: reaction in the MetaNetX namespace

Reaction: UDP + digitoxin + H(+) = UDP-alpha-D-digitoxose + digitoxigenin didigitoxoside
Mass and charge balanced.
EC numbers: 2.4.1

The same reaction in each source database:
- MetaCyc RXN-20967: UDP-alpha-D-digitoxose + digitoxigenin didigitoxoside => digitoxin + UDP + H+
